# TNF,TNFR,FADD,TRADD,RIPK1,TRAF6 Complex

Organism: Homo sapiens

## Subunits
Tumor necrosis factor receptor superfamily member 1A (TNFRSF1A, UniProt P19438). Receptor for TNFSF2/TNF-alpha and homotrimeric TNFSF1/lymphotoxin-alpha. The adapter molecule FADD recruits caspase-8 to the activated receptor. The resulting death-inducing signaling complex (DISC) performs caspase-8 proteolytic activation which initiates the subsequent cascade of caspases (aspartate-specific cysteine proteases) mediating apoptosis. Contributes to the induction of non-cytocidal TNF effects including anti-viral state and activation of the acid sphingomyelinase.
Tumor necrosis factor receptor superfamily member 1B (TNFRSF1B, UniProt P20333). Receptor with high affinity for TNFSF2/TNF-alpha and approximately 5-fold lower affinity for homotrimeric TNFSF1/lymphotoxin-alpha. The TRAF1/TRAF2 complex recruits the apoptotic suppressors BIRC2 and BIRC3 to TNFRSF1B/TNFR2. This receptor mediates most of the metabolic effects of TNF-alpha. Isoform 2 blocks TNF-alpha-induced apoptosis, which suggests that it regulates TNF-alpha function by antagonizing its biological activity.
FAS-associated death domain protein (FADD, UniProt Q13158). Apoptotic adaptor molecule that recruits caspase-8 or caspase-10 to the activated Fas (CD95) or TNFR-1 receptors. The resulting aggregate called the death-inducing signaling complex (DISC) performs caspase-8 proteolytic activation. Active caspase-8 initiates the subsequent cascade of caspases mediating apoptosis. Involved in interferon-mediated antiviral immune response, playing a role in the positive regulation of interferon signaling.
Tumor necrosis factor receptor type 1-associated DEATH domain protein (TRADD, UniProt Q15628). The nuclear form acts as a tumor suppressor by preventing ubiquitination and degradation of isoform p19ARF/ARF of CDKN2A by TRIP12: acts by interacting with TRIP12, leading to disrupt interaction between TRIP12 and isoform p19ARF/ARF of CDKN2A (By similarity). Adapter molecule for TNFRSF1A/TNFR1 that specifically associates with the cytoplasmic domain of activated TNFRSF1A/TNFR1 mediating its interaction with FADD. Overexpression of TRADD leads to two major TNF-induced responses, apoptosis and activation of NF-kappa-B.
Receptor-interacting serine/threonine-protein kinase 1 (RIPK1, UniProt Q13546), EC 2.7.11.1. Essential adapter molecule for the activation of NF- kappa-B. Following different upstream signals (binding of inflammatory cytokines, stimulation of pathogen recognition receptors, or DNA damage), particular RIPK1-containing complexes are formed, initiating a limited number of cellular responses. Upon TNFA stimulation RIPK1 is recruited to a TRADD-TRAF complex initiated by TNFR1 trimerization. There, it is ubiquitinated via 'Lys-63'-link chains, inducing its association with the IKK complex, and its activation through NEMO binding of polyubiquitin chains
TNF receptor-associated factor 6 (TRAF6, UniProt Q9Y4K3), EC 2.3.2.27. E3 ubiquitin ligase that, together with UBE2N and UBE2V1, mediates the synthesis of 'Lys-63'-linked-polyubiquitin chains conjugated to proteins, such as IKBKG, IRAK1, AKT1 and AKT2. Also mediates ubiquitination of free/unanchored polyubiquitin chain that leads to MAP3K7 activation. Leads to the activation of NF-kappa-B and JUN. May be essential for the formation of functional osteoclasts. Seems to also play a role in dendritic cells (DCs) maturation and/or activation. Represses c-Myb-mediated transactivation, in B-lymphocytes. Adapter protein that seems to play a role in signal transduction initiated via TNF receptor, IL-1 receptor and IL-17 receptor. Regulates osteoclast differentiation by mediating the activation of adapter protein complex 1 (AP-1) and NF-kappa-B, in response to RANK-L stimulation. Together with MAP3K8, mediates CD40 signals that activate ERK in B-cells and macrophages, and thus may play a role in the regulation of immunoglobulin production.
Tumor necrosis factor (TNF, UniProt P01375). Cytokine that binds to TNFRSF1A/TNFR1 and TNFRSF1B/TNFBR. It is mainly secreted by macrophages and can induce cell death of certain tumor cell lines. It is potent pyrogen causing fever by direct action or by stimulation of interleukin-1 secretion and is implicated in the induction of cachexia, Under certain conditions it can stimulate cell proliferation and induce cell differentiation

## Regulation
TNF,TNFR,FADD,TRADD,RIPK1,TRAF6 Complex activates (+) CHUK,MAP3K14,MAP3K1 Complex